# SERPINA1
Type: protein
Organism: Homo sapiens
Identifier: P01009
Protein name: Alpha-1-antitrypsin

Targets:
SERPINA1 up-regulates LRP1 by binding. PMID 8626456
SERPINA1 down-regulates the activity of F12 by binding. PMID 26707513
SERPINA1 down-regulates the activity of F2 by binding. PMID 17635716